Reaction: (2S)-2-acetolactate (MNXM1103847) + CO2 (MNXM13) = H(+) (MNXM1) + 2 pyruvate (MNXM23)
Mass and charge balanced.

The same reaction in each source database:
- BiGG: (S)-2-Acetolactate + CO2 CO2 = H+ + 2 Pyruvate
- KEGG: 2-Acetolactate + CO2 <=> 2 Pyruvate
- KEGG: (S)-2-Acetolactate + CO2 <=> 2 Pyruvate
- MetaCyc: H+ + 2 pyruvate => (S)-2-acetolactate + CO2
- Rhea: 2 pyruvate + H(+) = (2S)-2-acetolactate + CO2
- SABIO-RK: CO2 + 2-Acetolactate = 2 Pyruvate
- SABIO-RK: CO2 + (S)-2-Acetolactate = 2 Pyruvate
- ModelSEED: CO2 + ALCTT = 2 Pyruvate + H+
- ModelSEED: CO2 + (S)-2-Acetolactate = 2 Pyruvate + H+
- ModelSEED: 2 Pyruvate + H+ = CO2 + (S)-2-Acetolactate
- ModelSEED: 2 Pyruvate + H+ = CO2 + ALCTT
- VMH: h + 2 Pyruvate => Carbon dioxide + (S)-2-Acetolactate

Names: Acetolactate synthase; Acetolactate synthase mitochondrial; Pyruvate:pyruvate acetaldehydetransferase (decarboxylating), chloroplast; pyruvate:pyruvate acetaldehydetransferase (decarboxylating); 2-acetolactate pyruvate-lyase (carboxylating); (S)-2-acetolactate pyruvate-lyase (carboxylating); Acetolactate synthase catalytic subunit; R00006; acetolactate synthase (Also catalyzes ACHBS); acetolactate synthase large subunit; acetolactate synthase small subunit; R00226; acetohydroxy acid synthetase; acetohydroxyacid synthase; acetolactate pyruvate-lyase (carboxylating); acetolactate synthase; acetolactic synthetase; alpha-acetohydroxy acid synthetase; alpha-acetohydroxyacid synthase; alpha-acetolactate synthase; alpha-acetolactate synthetase; ACETOLACTSYN-RXN.d; Acetolactate synthase catalytic subunit, mitochondrial; ILV2_2; acetolactate synthase, mitochondrial; ACLSm; rxn133_p
EC numbers: 2.2.1.6 (acetolactate synthase); 4.1.3.18 (Transferred entry: 2.2.1.6)
Source identifiers: BiGG ACLS, BiGG ACLSm, BiGG PPATDh, KEGG R00006, KEGG R00226, MetaCyc ACETOLACTSYN-RXN, Rhea 25249, SABIO-RK 6473, SABIO-RK 749, ModelSEED rxn00003, ModelSEED rxn15021, ModelSEED rxn27664, ModelSEED rxn30144, ModelSEED rxn30334, ModelSEED rxn33164, VMH ACLS
MetaNetX MNXR146819
